Pathway figure: Some intermediates of the BChl and cobalamin biosynthetic pathway
Paper: Anaerobic chlorophyll isocyclic ring formation in Rhodobacter capsulatus requires a cobalamin cofactor. Simon P. Gough, et al. Proc Natl Acad Sci U S A. 2000 Jun 6;97(12):6908-6913. PMC18774, F1

Caption: Some intermediates of the BChl and cobalamin biosynthetic pathway. The role of the MPE-cyclase is shown.
